Thermodynamics of the reactions of glycine hydroxymethyltransferase (EC 2.1.2.1), NIST TECRDB

5,10-methylenetetrahydrofolate(aq) + glycine(aq) + H2O(l) = tetrahydrofolate(aq) + L-serine(aq)
  Blakley R.L.; Biochem. J.; 74 71 (1960). Method: spectrophotometry. Buffer: potassium phosphate (0.050 mol dm-3).
  - K' 0.098, T 298.15 K, pH 7.4, rating B
5,10-methylenetetrahydrofolate(aq) + glycine(aq) + H2O(l) = tetrahydrofolate(aq) + L-serine(aq)
  Besson V.; Rebeille F.; Neuberger M.; Douce R.; Cossins E.A.; Biochem. J.; 292 425 (1993). Method: radioactivity. Buffer: KH2PO4 (0.020 mol dm-3).
  - K' 0.067, T 310.15 K, pH 7.4, rating B
5,10-methylenetetrahydrofolate(aq) + glycine(aq) + H2O(l) = tetrahydrofolate(aq) + L-serine(aq)
  Schirch L.V.; Tatum C.M. Jr.; Benkovic S.J.; Biochemistry; 16 410 (1977). Method: spectrophotometry and radioactivity. Buffer: potassium phosphate.
  - K' 0.083, T 308.15 K, pH 7.5, rating A
  - K' 0.125, T 303.15 K, pH 7.3, rating A
CH2-H4PteGlu4(aq) + glycine(aq) + H2O(l) = H4PteGlu4(aq) + L-serine(aq)
  Besson V.; Rebeille F.; Neuberger M.; Douce R.; Cossins E.A.; Biochem. J.; 292 425 (1993). Method: radioactivity. Buffer: KH2PO4 (0.020 mol dm-3).
  - K' 0.063, T 310.15 K, pH 7.4, rating B
glycine(aq) + formaldehyde(aq) = L-serine(aq)
  Alexander N.; Greenberg D.M.; J. Biol. Chem.; 220 775 (1956). Method: spectrophotometry. Buffer: phosphate (0.02 mol dm-3).
  - K' 2760, T 310.15 K, pH 7.2, rating B
glycine(aq) + acetaldehyde(aq) = L-threonine(aq)
  Karasek M.A.; Greenberg D.M.; J. Biol. Chem.; 227 191 (1957). Method: spectrophotometry. Buffer: phosphate (0.001 mol dm-3).
  - K' 56, T 310.15 K, pH 7.6, rating B